1-6-alpha-D-glucan (cpd21761) in ModelSEED biochemistry

formula C24H40O21R2, charge 0; SMILES *OC[C@H]1O[C@H](OC[C@H]2O[C@H](OC[C@H]3O[C@H](OC[C@H]4O[C@H](O*)[C@H](O)[C@@H](O)[C@@H]4O)[C@H](O)[C@@H](O)[C@@H]3O)[C@H](O)[C@@H](O)[C@@H]2O)[C@H](O)[C@@H](O)[C@@H]1O

Synonyms: a (1->6)-alpha-D-glucan

MetaCyc 1-6-alpha-D-glucan

Formed in:
- 1-4-alpha-D-Glucan + 1-6-alpha-D-glucan <=> 1-4-alpha-D-Glucan + 1-6-alpha-D-glucan (rxn60769)
- Sucrose + 1-6-alpha-D-glucan <=> D-Fructose + 1-6-alpha-D-glucan (rxn60825)
Consumed in:
- 1-6-alpha-D-glucan <=> Cycloisomaltooligosaccharides (rxn21405, EC 2.4.1.248)
- Sucrose + 1-6-alpha-D-glucan <=> D-Fructose + a (1->6)-alpha-D-glucan with an alpha-(1->2)-branch (rxn59557)
- Sucrose + 1-6-alpha-D-glucan <=> D-Fructose + a (1->6)-alpha-glucan containing a (1->3)-alpha-D-glucose branch (rxn60417)